Reaction: Tetracenomycin F1 <-> Tetracenomycin D3 (SABIO-RK)
Pathways: Biosynthesis of secondary metabolites; Biosynthesis of type II polyketide products; Metabolic pathways
KEGG Reaction: R06700